Pasireotide (USAN)
KEGG drug D10147

## Properties
- Formula: C58H66N10O9
- Exact mass: 1046.5014
- Mol weight: 1047.20

## Efficacy
- Antisecretory, Somatostatin receptor agonist

## Targets
- SSTR1
- SSTR2
- SSTR3
- SSTR5

## Pathways of the targets
- cAMP signaling pathway (hsa04024)
- Neuroactive ligand-receptor interaction (hsa04080)
- Gastric acid secretion (hsa04971)

## Class
- Hormonal agent
- DG01588  Somatostatin receptor agonist

## Classification
- Anatomical Therapeutic Chemical (ATC) classification > H SYSTEMIC HORMONAL PREPARATIONS, EXCL. SEX HORMONES AND INSULINS > H01 PITUITARY AND HYPOTHALAMIC HORMONES AND ANALOGUES > H01C HYPOTHALAMIC HORMONES > H01CB Somatostatin and analogues > H01CB05 Pasireotide
- Drug groups > Hormonal agent > DG01588  Somatostatin receptor agonist > DG00503  Pasireotide
- Target-based classification of drugs > G Protein-coupled receptors > Rhodopsin family > Somatostatin > SSTR1
- Target-based classification of drugs > G Protein-coupled receptors > Rhodopsin family > Somatostatin > SSTR2
- Target-based classification of drugs > G Protein-coupled receptors > Rhodopsin family > Somatostatin > SSTR3
- Target-based classification of drugs > G Protein-coupled receptors > Rhodopsin family > Somatostatin > SSTR5

## Comment
- Inhibition of endocrine and exocrine secreation and proliferateion
- ATC code: H01CB05
- Chemical structure group: DG00503
- Product (DG00503): D10497<US> D10566<JP/US>

## Cross-references
- CAS: 396091-73-9
- PubChem: 135626865
- LigandBox: D10147
